Reaction: NADH (MNXM10) + O2 (MNXM735438) + 4alpha-formylzymosterol (MNXM739479) = 4alpha-carboxyzymosterol (MNXM739474) + NAD(+) (MNXM8) + H2O (WATER)
Mass and charge balanced.
Compounds:
- NADH (MNXM10; chebi:57945), C21H27N7O14P2, charge -2, SMILES NC(=O)C1=CN([C@@H]2O[C@H](COP(=O)([O-])OP(=O)([O-])OC[C@H]3O[C@@H](N4C=NC5=C4N=CN=C5N)[C@H](O)[C@@H]3O)[C@@H](O)[C@H]2O)C=CC1
- O2 (MNXM735438; chebi:15379), O2, charge 0, SMILES O=O
- 4alpha-formylzymosterol (MNXM739479; chebi:146131), C28H44O2, charge 0, SMILES CC(C)=CCC[C@@H](C)[C@H]1CC[C@H]2C3=C(CC[C@]12C)[C@@]1(C)CC[C@H](O)[C@@H](C=O)[C@@H]1CC3
- 4alpha-carboxyzymosterol (MNXM739474; chebi:143575), C28H43O3, charge -1, SMILES CC(C)=CCC[C@@H](C)[C@H]1CC[C@H]2C3=C(CC[C@]12C)[C@@]1(C)CC[C@H](O)[C@@H](C(=O)[O-])[C@@H]1CC3
- NAD(+) (MNXM8; chebi:57540), C21H26N7O14P2, charge -1, SMILES NC(=O)C1=CC=C[N+]([C@@H]2O[C@H](COP(=O)([O-])OP(=O)([O-])OC[C@H]3O[C@@H](N4C=NC5=C4N=CN=C5N)[C@H](O)[C@@H]3O)[C@@H](O)[C@H]2O)=C1
- H2O (WATER; mnx:WATER), H2O, charge 0, SMILES [H]O[H]

The same reaction in each source database:
- ModelSEED: NADH + O2 + 4alpha-formyl-5alpha-cholesta-8,24-dien-3beta-ol = H2O + NAD + 4alpha-carboxy-5alpha-cholesta-8,24-dien-3beta-ol

Names: RXN66-317-(NAD); reac_1249; RXN66-317.c.metaexp.NAD_NADH; RXN66-317.e.metaexp.NAD_NADH; RXN66-317.r.metaexp.NAD_NADH
EC numbers: 1.14.13.72 (Transferred entry: 1.14.18.9)
Source identifiers: ModelSEED rxn31044, ModelSEED rxn37532, ModelSEED rxn37534, ModelSEED rxn37536
MetaNetX MNXR179606
